Curated chemical-gene interactions, Comparative Toxicogenomics Database
Organism: organism not stated

The compound results in decreased activity of protein:
- ACHE (PMID 21251949)

Compound: formetanate (MeSH C100163)
